Pseudoecgonine (cpd09200) in ModelSEED biochemistry

formula C9H15NO3, charge 0, mass 184.0; SMILES C[NH+]1C2CCC1[C@H](C(=O)[O-])[C@@H](O)C2; InChIKey PHMBVCPLDPDESM-GHNGIAPOSA-N

KEGG C12449; BiGG pecgon

Formed in:
- Ecgonine <=> Pseudoecgonine (rxn04561, EC 5.1.-.-)
- AMP + Pseudoecgonyl-CoA => ATP + CoA + Pseudoecgonine (rxn04562, EC 6.2.1.-)